# XTH10
Organism: Arabidopsis thaliana
Protein name: Probable xyloglucan endotransglucosylase/hydrolase protein 10

Receptors in cell-cell communication lists:
1. VAMP721 (Vesicle-associated membrane protein 721): listed by PlantPhoneDB; from interactome2.0